RHEA:29535: dolichyl-P-Man:Man7GlcNAc2-PP-dolichol alpha-1,6-mannosyltransferase

Enzyme classification: EC 2.4.1.260, dolichyl-P-Man:Man7GlcNAc2-PP-dolichol alpha-1,6-mannosyltransferase
Equation: an alpha-D-Man-(1->2)-alpha-D-Man-(1->2)-alpha-D-Man-(1->3)-[alpha-D-Man-(1->2)-alpha-D-Man-(1->3)-alpha-D-Man-(1->6)]-beta-D-Man-(1->4)-beta-D-GlcNAc-(1->4)-alpha-D-GlcNAc-diphospho-di-trans,poly-cis-dolichol + a di-trans,poly-cis-dolichyl beta-D-mannosyl phosphate = an alpha-D-Man-(1->2)-alpha-D-Man-(1->2)-alpha-D-Man-(1->3)-[alpha-D-Man-(1->2)-alpha-D-Man-(1->3)-[alpha-D-Man-(1->6)]-alpha-D-Man-(1->6)]-beta-D-Man-(1->4)-beta-D-GlcNAc-(1->4)-alpha-D-GlcNAc-diphospho-di-trans,poly-cis-dolichol + a di-trans,poly-cis-dolichyl phosphate + H(+)
Left side:
- an alpha-D-Man-(1->2)-alpha-D-Man-(1->2)-alpha-D-Man-(1->3)-[alpha-D-Man-(1->2)-alpha-D-Man-(1->3)-alpha-D-Man-(1->6)]-beta-D-Man-(1->4)-beta-D-GlcNAc-(1->4)-alpha-D-GlcNAc-diphospho-di-trans,poly-cis-dolichol: POLYMER:19518; formula C78H132N2O52P2(C5H8)n-1, charge (-2)(0)n-1; polymer of CHEBI:132517
- a di-trans,poly-cis-dolichyl beta-D-mannosyl phosphate: POLYMER:19501; formula C26H46O9P(C5H8)n-1, charge (-1)(0)n-1; polymer of CHEBI:58211
Right side:
- an alpha-D-Man-(1->2)-alpha-D-Man-(1->2)-alpha-D-Man-(1->3)-[alpha-D-Man-(1->2)-alpha-D-Man-(1->3)-[alpha-D-Man-(1->6)]-alpha-D-Man-(1->6)]-beta-D-Man-(1->4)-beta-D-GlcNAc-(1->4)-alpha-D-GlcNAc-diphospho-di-trans,poly-cis-dolichol: POLYMER:19519; formula C84H142N2O57P2(C5H8)n-1, charge (-2)(0)n-1; polymer of CHEBI:132519
- a di-trans,poly-cis-dolichyl phosphate: POLYMER:19498; formula C20H35O4P(C5H8)n-1, charge (-2)(0)n-1; polymer of CHEBI:57683
- H(+) [hydron]: CHEBI:15378; formula H, charge 1; SMILES [H+]
Status: approved, chemically balanced.
Gene Ontology function: GO:0052917 dol-P-Man:Man(7)GlcNAc(2)-PP-Dol alpha-1,6-mannosyltransferase activity
Cross-references: MetaCyc RXN-5468; KEGG R06260

Enzymes curated in Swiss-Prot (7 proteins, 7 organisms):
- Arabidopsis thaliana (Mouse-ear cress): ALG12, Dol-P-Man:Man(7)GlcNAc(2)-PP-Dol alpha-1,6-mannosyltransferase (A8MR93; physiological direction left-to-right; experimental; PMID:20023196)
- Homo sapiens (Human): ALG12, Dol-P-Man:Man(7)GlcNAc(2)-PP-Dol alpha-1,6-mannosyltransferase (Q9BV10; physiological direction left-to-right; experimental; PMID:11983712, PMID:12093361, PMID:12217961)
- Saccharomyces cerevisiae (strain ATCC 204508 / S288c) (Baker's yeast): ALG12, Dol-P-Man:Man(7)GlcNAc(2)-PP-Dol alpha-1,6-mannosyltransferase (P53730; physiological direction left-to-right; experimental; PMID:15987956)
- Caenorhabditis elegans: algn-12, Dol-P-Man:Man(7)GlcNAc(2)-PP-Dol alpha-1,6-mannosyltransferase (Q23361; physiological direction left-to-right; by similarity)
- Drosophila melanogaster (Fruit fly): Alg12, Dol-P-Man:Man(7)GlcNAc(2)-PP-Dol alpha-1,6-mannosyltransferase (Q9VH78; physiological direction left-to-right; by similarity)
- Mus musculus (Mouse): Alg12, Dol-P-Man:Man(7)GlcNAc(2)-PP-Dol alpha-1,6-mannosyltransferase (Q8VDB2; physiological direction left-to-right; by similarity)
- Schizosaccharomyces pombe (strain 972 / ATCC 24843) (Fission yeast): alg12, Probable Dol-P-Man:Man(7)GlcNAc(2)-PP-Dol alpha-1,6-mannosyltransferase (Q9USD4; physiological direction left-to-right; by similarity)

Literature: PMID:15987956, PMID:12460943, PMID:20023196
